MNXR96971: Cytochrome c oxidase Complex IV

Reaction: 4 PMF (MNXM01) [side 1] + 4 Ferrocytochrome (MNXM5750) [side 1] + O2 (MNXM735438) [side 1] = 4 PMF (MNXM01) [side 2] + 4 Ferricytochrome c (MNXM731967) [side 1] + 2 H2O (WATER) [side 1]
Not balanced or not checked. Transport between compartments.
Compounds:
- PMF (MNXM01; mnx:PMF), H, charge 1, SMILES [H+]
- Ferrocytochrome (MNXM5750; hmdb:HMDB0012947), C33H32FeN4O4, charge 2, SMILES C=CC1=C2C=C3C(C)=C(C)C4=[N+]3[Fe]35N6C(=C4)C(C)=C(CCC(=O)O)C6=CC4=[N+]3C(=CC(=C1C)N25)C(C)=C4CCC(=O)O
- O2 (MNXM735438; chebi:15379), O2, charge 0, SMILES O=O
- Ferricytochrome c (MNXM731967; biggM:ficytc)
- H2O (WATER; mnx:WATER), H2O, charge 0, SMILES [H]O[H]

The same reaction in each source database:
- BiGG CYOO6m (Cytochrome c oxidase Complex IV): 4 H+ [cytosol] + 4 Ferricytochrome c C42H52FeN8O6S2 [mitochondrion] + 2 H2O H2O [mitochondrion] = 4 Ferrocytochrome c C42H53FeN8O6S2 [mitochondrion] + 8 H+ [mitochondrion] + O2 O2 [mitochondrion]
- BiGG CYTCAA3pp (Cytochrome c oxidase aa3 2 protons1 electron periplasm): H2O H2O [cytosol] + 2 H+ [periplasm] + 2 Ferricytochrome c C42H52FeN8O6S2 [cytosol] = 2 H+ [cytosol] + 0.5 O2 O2 [cytosol] + 2 Ferrocytochrome c C42H53FeN8O6S2 [cytosol]
